# Pridinol
KEGG drug group DG00774

Class:
Musculo-skeletal system agent
DG02029 Muscle relaxant
DG01974 Centrally acting muscle relaxant

Members:
Pridinol (INN)  Pridinol mesilate (JAN) <JP>  Pridinol hydrochloride

Comment:
ATC code: M03BX03
